Pathway figure: BDNF-signaling pathway mechanism
Paper: Recent Advances in Nanotherapeutic Strategies for Spinal Cord Injury Repair. Young Hye Song, et al. Adv Drug Deliv Rev. ;148:38-59. PMC6959132, F6
Text mining of the figure suggests these Homo sapiens genes: BDNF, NACA2, PI3

Caption: BDNF-signaling pathway mechanism. Autophosphorylation tyrosine residues upon BDNF binding to TrkB acts through four different but overlapping intracellular signaling pathways. It sends pro-survival signals through phosphatidylinositol-3 (PI-3) kinase and serinethreonine-specific protein kinase B (Akt) pathway, stimulates axon growth through extracellular signal regulated kinase (ERK) and modulation of cyclic adenosine monophosphate (cAMP) pathway and influences synaptic plasticity and transmission through phospholipase C (PLC), inositol-3-phosphate (IP-3) and the calcium signaling pathway. Additionally, through the phosphorylation of N-methyl-D-aspartate (NMDA) receptor subunits, TrkB signaling may lead to an increase in calcium and sodium influx also contributing to the synaptic plasticity. Figure adapted from [].
